Emg1 (MGI:MGI:1315195)
GO-CAM causal activity model. Organism: Mus musculus.

Annotated activities:
- Emg1 acts causally upstream of or within blastocyst development [PMID 20858271]
- Emg1 acts causally upstream of or within nucleologenesis [PMID 20858271]